Enzyme: acetoin racemase
EC 5.1.2.4
Class: Isomerases > Racemases and epimerases > Acting on hydroxy acids and derivatives
Systematic name: acetoin racemase
Also called: acetylmethylcarbinol racemase

## Reaction
* (S)-acetoin = (R)-acetoin

## Reactions in KEGG
* (R)-Acetoin <=> (S)-Acetoin (R02949)

## Substrates
* (S)-acetoin

## Products
* (R)-acetoin

## Pathways
* Butanoate metabolism (map00650)
* Biosynthesis of secondary metabolites (map01110)

## History
* EC 5.1.2.4 created 1972

## References
* TAYLOR MB and JUNI E. Stereoisomeric specificities of 2,3-butanediol dehydrogenases. Biochim Biophys Acta 39:448-57 (1960) PMID:13837186
